Protein: KLF5 (KLF transcription factor 5)
Species: Homo sapiens
Database: PhosphoSitePlus regulatory sites
Protein type: C2H2-type zinc finger protein; DNA-binding; Transcription factor
UniProt: Q13887

Modified sites with a known effect (7):
- R41 dimethylation: LGAANPArDAALFPG | function: protein stabilization | process: cell growth, induced | PMID 37461162
- R57 dimethylation: ELKHAHHrPQAQPAP | function: protein stabilization | process: cell growth, induced | note: cell growth and stemness | PMID 33972717
- S153 phosphorylation: LRTGLYKsQRPCVTH | process: transcription, altered | note: S153A mutant moderately reduces transactivation. | PMID 12682370
- S303 phosphorylation: QATYFPPsPPSSEPG | function: protein degradation; molecular association, regulation; ubiquitination | process: carcinogenesis, altered; transcription, inhibited | protein binding: FBXW7 (induced) | PMID 20484041; 24398687
- K335 acetylation: YAATIASkLAIHNPN | function: molecular association, regulation | process: carcinogenesis, induced; cell growth, induced; transcription, induced | other binding: DNA (induced) | PMID 29773900
- K369 acetylation: RSNPDLEkRRIHYCD | function: protein degradation; protein stabilization; ubiquitination | process: cell growth, inhibited; cell differentiation, induced; cell growth, induced; transcription, induced; transcription, inhibited; transcription, altered | protein binding: BAP1 (disrupted) | note: inhibited Basal-like breast cancer (BLBC)  cell growth, and decreased KLF5 protein levels; increased KLF5 protein levels, enhanced cisplatin chemoresistance in TNBC, Inhibiting p27 transcription | PMID 14612398; 26372456; 32685011; 35342356; 36509121
- K391 acetylation: YTKSSHLkAHLRTHT | function: molecular association, regulation | process: carcinogenesis, induced; cell growth, induced; transcription, induced | other binding: DNA (induced) | PMID 29773900
